Curated chemical-gene interactions, Comparative Toxicogenomics Database (part 1 of 4)
Organism: Mus musculus

The compound results in increased expression of protein:
- Ak2, Apoa1, Apoa4, Bsg, Calm2, Cbx5, Cfdp1, Cirbp, Ctsl, Ctsz, Cyb5a, Cyb5b, Cycs, Dnajc8, Edf1, Eif1a, Eif3j1, Fhl2, Fkbp3, Fnbp1, Gaa, Gc, Hadha, Hmgb2, Hnrnpab, Jpt1, Jpt2, Kcp, Kng1, Krt19, Krt28, Krt76, Ktn1, Lgals7, Mbl2, Kdg4, Nasp, Nfu1, Npm1, Pin1, Plin1, Pogz, Psme1, Rabep2, Rpl37a, Rps12, Rps27a, Sarnp, Sf3b5, Snu13, Sod1, Srsf1, Srsf4, Srsf6, Sumo3, Synm, Tmpo, Tsc22d1, Txn1, Ubap2l, Uchl1, Vcan, Vtn, Xpnpep1, Ybx2, Ybx3, Zc3h15, Zp3 (PMID 39910959)
- Alb, Cisd1, Cox6c, Ddx21, Fcgbp, Hrg, Ift70b, Krt1, Krt10, Krt13, Lsm4, Lsm6, Ndufb8, Nes, Rpl6, Tra2b, Vim, Wap, Zc3h7b (PMID 38307155)
- Ccnb1, Chek1, Fosl1, Hells, Il1rl1, Jun, Mcm3, Orm1, Phex, Pik3r5, Prl2c3, Rad51ap1, Tfrc (PMID 20025956)
- Atm, Brca1, H2ax, Parp1, Prkdc, Rad51, Xrcc6 (PMID 25448685)
- Ago2, Bmi1, Dicer1, Dnmt1, Hdac1, Myc (PMID 24792773)
- Ca3, Eef1a1, Prdx2 (PMID 20045496)
- Il1b, Il6, Tnf (PMID 33347706)
- Casp2, Casp3 (PMID 21785161)
- Artn (PMID 27869817)
- Bcl2 (PMID 25478867)
- Cdkn1a (PMID 20043298)
- Cyp1a1 (PMID 10051580)
- Cyp1b1 (PMID 22595614)
- Ephx1 (PMID 17204581)
- Tardbp (PMID 28476168)
- Trp53 (PMID 12734332)

The compound metabolite results in increased expression of mRNA:
- Abcb1b, Acad8, Adh7, Aen, Ahrr, Cyp1a1, Aldh3a1, Anxa8, Apobec1, Arhgap11a, Arl6ip5, Arrdc3, Ass1, Atad2, Bbc3, Bcl6, Bdnf, Btg2, Ccn2, Ccng1, Ccno, Cd109, Cd14, Cd44, Cd80, Cdkn1a, Celf5, Cgref1, Ckap2, Clec10a, Cpox, Cth, Cxcl10, Cxcl5, Cxcr6, Cyp1b1, Dcxr, Ddit3, Ddit4, Ddit4l, Dio3, Dnajc9, Dyrk3, E2f8, Eda2r, Efnb2, Ei24, Esco2, Evi2a, Fas, Fosl1, Frat2, Gadd45a, Gchfr, Gdf15, Ggta1, Gjb5, Gtse1, Has2, Hbegf, Ier3, Il6, Inhbb, Kif21a, Klf4, Mdm2, Myc, N4bp1, Nfe2l2, Notch1, Notch3, Nqo1, Nusap1, Pard6g, PDK, Phlda1, Phlda3, Plk2, Ppm1d, Psrc1, Ptgs2, Ptp4a1, Ptx3, Rad51, Rb1, Rnd1, Rrm2, Sac3d1, Sacs, Scmh1, Slc19a2, Slc46a3, Slit2, Snx20, Sulf2, Tbc1d2, Tiparp, Tmeff2, Tnfaip3, Trib3, Trp53inp1, Txnip, Ube2c, Vldlr, Xdh (PMID 32553695)

The compound metabolite results in decreased expression of mRNA:
- Adamts1, Adamts9, Arhgap6, Atg10, Atrnl1, Bbs9, Cask, Cdkal1, Cep112, Chchd6, Clstn3, Col4a6, Colec10, Cpa6, Cpb1, Cubn, Cxcl1, Dhcr7, Dido1, Dock9, Egfr, Enox1, Enox2, Enpp2, Epb41l4b, Fdps, Fhod3, Galnt13, Gbe1, Gmds, Gpc6, Gphn, Qtman, Hp, Il17rd, Il1rn, Immp2l, Itgb3, Itpr1, Klhl29, Kmt2c, Large1, Lss, Lyrm4, Magi1, Msra, Mylk, Ncald, Ncam1, Npr3, Nubpl, Otor, Pcca, Pcdh18, Pcsk6, Pde1a, Pde4dip, Plxna2, Ppfibp2, Ppm1l, Ppp1r3c, Prkce, Prr15, Ptn, Ptpn13, Ptprg, Ptprm, Rabgap1l, Rad51b, Rnf213, Scfd2, Sfrp2, Slc16a2, Slc39a11, Slit3, Smyd3, Sorbs2, Tbc1d5, Tbxas1, Tln2, Tnmd, Tyrobp, Ust, Vps13b, Vti1a, Zfp521 (PMID 32553695)

The compound results in decreased expression of protein:
- Acat1, Agxt, C3, Ddrgk1, Eif2s2, Fga, Fip1l1, Fth1, G3bp1, Gcat, Gchfr, Hnrnpd, Impa1, Ivd, Lamtor2, Lrrc59, Plg, Psat1, Rbp4, Rhoa, Rpl15, Rpl8, S100a8, S100a9, Sfpq, Sub1, Tfam, Ube2l3, Ube2n, Ywhag (PMID 38307155)
- Acat2, Adh5, Arf3, Arl3, Atp5f1b, Ca2, Cast, Ddx39b, Gar1, Gpx1, Gsto1, Kctd12, Myl9, Ndufv2, Pdia4, Pfdn4, Pfn3, Pgam1, Pgm2, Pnp, Ppp2ca, Prss1, Psmb1, Rpl4, Septin2, Trit1 (PMID 39910959)
- Apaf1, Bax, Casp3, Casp9, Cdkn1a (PMID 25478867)
- Cat, Gsr (PMID 23033690)
- Cdkn2a (PMID 24792773)
- Foxo3 (PMID 21785161)
- Gja1 (PMID 25447408)
- Il2 (PMID 8931739)

The compound affects the expression of mRNA:
- Actb, Ahcyl1, Apoc1, Apoe, Arl16, Asah1, Atp6ap2, Brat1, C1qb, C1qc, C1s1, Cd74, Chi3l1, Csde1, Cxcl13, Cyb5r3, Dars1, Dynll2, Eef2, Eif4b, Eif4g2, Fus, H19, Hif1a, Hnrnpa2b1, Hnrnpk, Hspd1, Hspg2, Insig1, Ivns1abp, Lgals3, Ly6e, Maea, Mat2a, Mlf2, Mmp9, Nid1, Nlrp5, Nsdhl, Pabpc1, Pglyrp1, Phlda3, Ppp1cb, Ptms, Rab12, S100a8, Sdc4, Sdcbp, Sec23a, Snrnp70, Stk3, Sumo3, Taf15, Tapbp, Tenm4, Tspan8, Ttc27, Ube2g1, Vapb, Xist (PMID 21785161)
- Mir203 (PMID 24792773)

The compound results in increased expression of mRNA:
- Anapc5, Calr, Ccnd1, Ddx5, Dnajb6, Foxn3, Hspa8, Nipsnap2, Srsf5 (PMID 21785161)
- Ago2, Bmi1, Dicer1, Dnmt1, Hdac1, Myc (PMID 24792773)
- Il18, Il1b, Il6, Tgfb1, Tnf (PMID 33347706)
- Bcl2, Cdkn1a, Fos, Pcna (PMID 20103723)
- Gadd45a, Mdm2, Ptgs2, Trp53 (PMID 23717041)
- Parp1, Rad51, Xrcc6 (PMID 25448685)
- Csf2, Csf3 (PMID 14678569)
- Cyp2c29, Gpx3 (PMID 38307155)
- Bscl2 (PMID 22003191)
- Cyp1a1 (PMID 12117779)
- Cyp1b1 (PMID 11559018)
- Ephx1 (PMID 17204581)

The compound results in decreased expression of mRNA:
- Apaf1, Bax, Casp3, Casp9, Cdkn1a (PMID 25478867)
- Ahr, Comt, Get3 (PMID 38307155)
- Ercc1, Xrcc1, Xrcc3 (PMID 23717041)
- Atm, Prkdc (PMID 25448685)
- Cdkn2a (PMID 24792773)
- Gja1 (PMID 25447408)
- Trp53 (PMID 33347706)

The compound results in increased activity of protein:
- Ahr (PMID 15667830)
- Nfe2l2 (PMID 30114225)
- Nqo1 (PMID 18694800)

The compound results in increased expression of:
- Il33, Il4ra, Tslp (PMID 27869817)

The compound results in increased expression of protein modified form:
- Akt1, Mtor (PMID 21785161)

The compound results in decreased activity of protein:
- Casp3, Casp9 (PMID 25478867)

The compound affects the expression of protein:
- Cd81, Krt78 (PMID 38307155)

The compound results in increased methylation of promoter:
- Cdkn2a, Mir203 (PMID 24792773)

The compound metabolite results in increased expression of protein modified form:
- H2ax, Trp53 (PMID 32553695)

The compound affects the localization of protein:
- Ahr (PMID 10953044)

The compound results in increased cleavage of protein:
- Casp3 (PMID 35908932)

The compound results in increased mutagenesis of gene:
- Hras (PMID 1375869)

The compound results in decreased expression of protein modified form:
- Mtor (PMID 21785161)

The compound results in increased expression of mRNA alternative form:
- Trp53 (PMID 25478867)

The compound results in increased phosphorylation of protein:
- Trp53 (PMID 35908932)

Interactions in context:
- the compound affects the reaction [A gene mutant form results in decreased expression of GJA4 protein] (PMID 25447408)
- the compound inhibits the reaction [A gene mutant form results in decreased expression of ATM mRNA] (PMID 25448685)
- the compound inhibits the reaction [A gene mutant form results in decreased expression of BRCA1 protein] (PMID 25448685)
- the compound inhibits the reaction [A gene mutant form results in decreased expression of PRKDC mRNA] (PMID 25448685)
- the compound promotes the reaction [A gene mutant form results in increased expression of PARP1 mRNA] (PMID 25448685)
- the compound promotes the reaction [A gene mutant form results in increased expression of PARP1 protein] (PMID 25448685)
- A gene mutant form affects the reaction [the compound results in decreased expression of GJA1 mRNA] (PMID 25447408)
- A gene mutant form affects the reaction [the compound results in increased expression of H2AX protein] (PMID 25448685)
- A gene mutant form affects the reaction [the compound results in increased expression of RAD51 protein] (PMID 25448685)
- [A gene mutant form co-treated with the compound] affects the expression of GJA4 protein (PMID 25447408)
- A gene mutant form inhibits the reaction [the compound results in increased expression of BRCA1 protein] (PMID 25448685)
- A gene mutant form inhibits the reaction [the compound results in increased expression of RAD51 mRNA] (PMID 25448685)
- A gene mutant form inhibits the reaction [the compound results in increased expression of XRCC6 protein] (PMID 25448685)
- [the compound results in increased activity of AHR protein] which results in increased expression of ADH7 mRNA (PMID 32553695)
- Butyric Acid affects the reaction [the compound results in increased expression of AGO2 mRNA] (PMID 24792773)
- Butyric Acid affects the reaction [the compound results in increased expression of AGO2 protein] (PMID 24792773)
- Glucaric Acid affects the reaction [the compound results in increased expression of AGO2 mRNA] (PMID 24792773)
- Glucaric Acid affects the reaction [the compound results in increased expression of AGO2 protein] (PMID 24792773)
- Niacinamide affects the reaction [the compound results in increased expression of AGO2 mRNA] (PMID 24792773)
- Niacinamide affects the reaction [the compound results in increased expression of AGO2 protein] (PMID 24792773)
- the compound binds to and results in increased activity of AHR protein (PMID 14678569)
- [the compound results in increased activity of AHR protein] which results in decreased expression of CXCL10 mRNA (PMID 32553695)
- [the compound results in increased activity of AHR protein] which results in increased expression of AHRR mRNA (PMID 32553695)
- [the compound results in increased activity of AHR protein] which results in increased expression of ALDH3A1 mRNA (PMID 32553695)
- [the compound results in increased activity of AHR protein] which results in increased expression of ARL6IP5 mRNA (PMID 32553695)
- [the compound results in increased activity of AHR protein] which results in increased expression of BTG2 mRNA (PMID 32553695)
- [the compound results in increased activity of AHR protein] which results in increased expression of CCL2 mRNA (PMID 32553695)
- [the compound results in increased activity of AHR protein] which results in increased expression of CCNG1 mRNA (PMID 32553695)
- [the compound results in increased activity of AHR protein] which results in increased expression of CCNO mRNA (PMID 32553695)
- [the compound results in increased activity of AHR protein] which results in increased expression of CENPB mRNA (PMID 32553695)
- [the compound results in increased activity of AHR protein] which results in increased expression of CXCL5 mRNA (PMID 32553695)
- [the compound results in increased activity of AHR protein] which results in increased expression of CYP1A1 mRNA (PMID 32553695)
- [the compound results in increased activity of AHR protein] which results in increased expression of DDIT4 mRNA (PMID 32553695)
- [the compound results in increased activity of AHR protein] which results in increased expression of DOK1 mRNA (PMID 32553695)
- [the compound results in increased activity of AHR protein] which results in increased expression of FOSL1 mRNA (PMID 32553695)
- [the compound results in increased activity of AHR protein] which results in increased expression of GCHFR mRNA (PMID 32553695)
- [the compound results in increased activity of AHR protein] which results in increased expression of GPRC5A mRNA (PMID 32553695)
- [the compound results in increased activity of AHR protein] which results in increased expression of IER3 mRNA (PMID 32553695)
- [the compound results in increased activity of AHR protein] which results in increased expression of INHBB mRNA (PMID 32553695)
- [the compound results in increased activity of AHR protein] which results in increased expression of LPL mRNA (PMID 32553695)
- [the compound results in increased activity of AHR protein] which results in increased expression of NFE2L2 mRNA (PMID 32553695)
- [the compound results in increased activity of AHR protein] which results in increased expression of NQO1 mRNA (PMID 32553695)
- [the compound results in increased activity of AHR protein] which results in increased expression of PGD mRNA (PMID 32553695)
- [the compound results in increased activity of AHR protein] which results in increased expression of PHLDA1 mRNA (PMID 32553695)
- [the compound results in increased activity of AHR protein] which results in increased expression of PHLDA3 mRNA (PMID 32553695)
- [the compound results in increased activity of AHR protein] which results in increased expression of PTGS2 mRNA (PMID 32553695)
- [the compound results in increased activity of AHR protein] which results in increased expression of PTX3 mRNA (PMID 32553695)
- [the compound results in increased activity of AHR protein] which results in increased expression of SPP1 mRNA (PMID 32553695)
- [the compound results in increased activity of AHR protein] which results in increased expression of SULF2 mRNA (PMID 32553695)
- [the compound results in increased activity of AHR protein] which results in increased expression of TIPARP mRNA (PMID 32553695)
- AHR affects the susceptibility to the compound (PMID 12117779)
- AHR mRNA affects the susceptibility to the compound (PMID 27869817)
- [AHR mRNA affects the susceptibility to the compound] which results in decreased expression of CYP1A1 (PMID 27869817)
- AHR mRNA promotes the reaction [the compound results in increased expression of ARTN protein] (PMID 27869817)
- AHR mRNA promotes the reaction [the compound results in increased expression of IL4RA] (PMID 27869817)
- AHR mRNA promotes the reaction [the compound results in increased expression of TSLP] (PMID 27869817)
- galangin inhibits the reaction [the compound affects the localization of AHR protein] (PMID 10953044)
- [CYP1B1 protein affects the susceptibility to the compound] which affects the expression of AHRR mRNA (PMID 27891153)
- [Butyric Acid co-treated with Niacinamide co-treated with Glucaric Acid] inhibits the reaction [the compound results in decreased expression of APAF1 mRNA] (PMID 25478867)
- [Butyric Acid co-treated with Niacinamide co-treated with Glucaric Acid] inhibits the reaction [the compound results in decreased expression of APAF1 protein] (PMID 25478867)
- Butyric Acid inhibits the reaction [the compound results in decreased expression of APAF1 mRNA] (PMID 25478867)
- Butyric Acid inhibits the reaction [the compound results in decreased expression of APAF1 protein] (PMID 25478867)
- Glucaric Acid inhibits the reaction [the compound results in decreased expression of APAF1 mRNA] (PMID 25478867)
- Glucaric Acid inhibits the reaction [the compound results in decreased expression of APAF1 protein] (PMID 25478867)
- Niacinamide inhibits the reaction [the compound results in decreased expression of APAF1 mRNA] (PMID 25478867)
- Niacinamide inhibits the reaction [the compound results in decreased expression of APAF1 protein] (PMID 25478867)
- [Dietary Fats co-treated with Dietary Sucrose co-treated with the compound] results in decreased expression of ARHGDIA protein (PMID 39910959)
- [Dietary Fats co-treated with Dietary Sucrose co-treated with the compound] results in decreased expression of BASP1 protein (PMID 39910959)
- [the compound co-treated with Tetradecanoylphorbol Acetate] results in decreased expression of BAX protein (PMID 32662567)
- beta-elemene inhibits the reaction [[the compound co-treated with Tetradecanoylphorbol Acetate] results in decreased expression of BAX protein] (PMID 32662567)
- [Butyric Acid co-treated with Niacinamide co-treated with Glucaric Acid] inhibits the reaction [the compound results in decreased expression of BAX mRNA] (PMID 25478867)
- [Butyric Acid co-treated with Niacinamide co-treated with Glucaric Acid] inhibits the reaction [the compound results in decreased expression of BAX protein] (PMID 25478867)
- Butyric Acid inhibits the reaction [the compound results in decreased expression of BAX mRNA] (PMID 25478867)
- Butyric Acid inhibits the reaction [the compound results in decreased expression of BAX protein] (PMID 25478867)
- dieckol inhibits the reaction [the compound results in decreased expression of BAX mRNA] (PMID 33347706)
- geraniol inhibits the reaction [[Tetradecanoylphorbol Acetate co-treated with the compound] results in decreased expression of BAX protein] (PMID 22760862)
- Glucaric Acid inhibits the reaction [the compound results in decreased expression of BAX mRNA] (PMID 25478867)
- Glucaric Acid inhibits the reaction [the compound results in decreased expression of BAX protein] (PMID 25478867)
- Niacinamide inhibits the reaction [the compound results in decreased expression of BAX mRNA] (PMID 25478867)
- Niacinamide inhibits the reaction [the compound results in decreased expression of BAX protein] (PMID 25478867)
- [Tetradecanoylphorbol Acetate co-treated with the compound] results in decreased expression of BAX protein (PMID 22760862)
- [the compound co-treated with Croton Oil] results in increased expression of BCL2 mRNA (PMID 20537511)
- [the compound co-treated with Croton Oil] results in increased expression of BCL2 protein (PMID 20537511)
- [the compound co-treated with Tetradecanoylphorbol Acetate] results in increased expression of BCL2 protein (PMID 32662567)
- beta-elemene inhibits the reaction [[the compound co-treated with Tetradecanoylphorbol Acetate] results in increased expression of BCL2 protein] (PMID 32662567)
- [Butyric Acid co-treated with Niacinamide co-treated with Glucaric Acid] inhibits the reaction [the compound results in increased expression of BCL2 mRNA] (PMID 25478867)
- [Butyric Acid co-treated with Niacinamide co-treated with Glucaric Acid] inhibits the reaction [the compound results in increased expression of BCL2 protein] (PMID 25478867)
- Butyric Acid inhibits the reaction [the compound results in increased expression of BCL2 mRNA] (PMID 25478867)
- Butyric Acid inhibits the reaction [the compound results in increased expression of BCL2 protein] (PMID 25478867)
- dieckol inhibits the reaction [the compound results in increased expression of BCL2 mRNA] (PMID 33347706)
- [Ellagic Acid co-treated with Resveratrol] inhibits the reaction [the compound results in increased expression of BCL2 mRNA] (PMID 20103723)
- Eugenol inhibits the reaction [[the compound co-treated with Croton Oil] results in increased expression of BCL2 mRNA] (PMID 20537511)
- Eugenol inhibits the reaction [[the compound co-treated with Croton Oil] results in increased expression of BCL2 protein] (PMID 20537511)
- geraniol inhibits the reaction [[Tetradecanoylphorbol Acetate co-treated with the compound] results in increased expression of BCL2 protein] (PMID 22760862)
- Glucaric Acid inhibits the reaction [the compound results in increased expression of BCL2 mRNA] (PMID 25478867)
- Glucaric Acid inhibits the reaction [the compound results in increased expression of BCL2 protein] (PMID 25478867)
- Niacinamide inhibits the reaction [the compound results in increased expression of BCL2 mRNA] (PMID 25478867)
- Niacinamide inhibits the reaction [the compound results in increased expression of BCL2 protein] (PMID 25478867)
- [Plant Extracts co-treated with Resveratrol] inhibits the reaction [the compound results in increased expression of BCL2 mRNA] (PMID 20103723)
- [Tetradecanoylphorbol Acetate co-treated with the compound] results in increased expression of BCL2 protein (PMID 22760862)
- Butyric Acid inhibits the reaction [the compound results in increased expression of BMI1 mRNA] (PMID 24792773)
- Butyric Acid inhibits the reaction [the compound results in increased expression of BMI1 protein] (PMID 24792773)
- Glucaric Acid inhibits the reaction [the compound results in increased expression of BMI1 mRNA] (PMID 24792773)
- Glucaric Acid inhibits the reaction [the compound results in increased expression of BMI1 protein] (PMID 24792773)
- Niacinamide inhibits the reaction [the compound results in increased expression of BMI1 mRNA] (PMID 24792773)
- Niacinamide inhibits the reaction [the compound results in increased expression of BMI1 protein] (PMID 24792773)
- [Dietary Fats co-treated with Dietary Sucrose co-treated with the compound] results in decreased expression of CALB1 protein (PMID 39910959)
- [the compound co-treated with Croton Oil] results in increased cleavage of and results in increased activity of CASP3 protein (PMID 16517061)
- [the compound co-treated with Tetradecanoylphorbol Acetate] results in decreased expression of CASP3 protein (PMID 32662567)
- alpha-naphthoflavone inhibits the reaction [the compound results in increased cleavage of CASP3 protein] (PMID 35908932)
- amarogentin inhibits the reaction [[the compound co-treated with Croton Oil] results in increased cleavage of and results in increased activity of CASP3 protein] (PMID 16517061)
- aspartyl-glutamyl-valyl-aspartal inhibits the reaction [the compound results in increased cleavage of CASP3 protein] (PMID 35908932)
- benzyloxycarbonylvalyl-alanyl-aspartyl fluoromethyl ketone inhibits the reaction [the compound results in increased cleavage of CASP3 protein] (PMID 35908932)
- beta-elemene inhibits the reaction [[the compound co-treated with Tetradecanoylphorbol Acetate] results in decreased expression of CASP3 protein] (PMID 32662567)
- [Butyric Acid co-treated with Niacinamide co-treated with Glucaric Acid] inhibits the reaction [the compound results in decreased activity of CASP3 protein] (PMID 25478867)
- [Butyric Acid co-treated with Niacinamide co-treated with Glucaric Acid] inhibits the reaction [the compound results in decreased expression of CASP3 mRNA] (PMID 25478867)
- [Butyric Acid co-treated with Niacinamide co-treated with Glucaric Acid] inhibits the reaction [the compound results in decreased expression of CASP3 protein] (PMID 25478867)
- Butyric Acid inhibits the reaction [the compound results in decreased activity of CASP3 protein] (PMID 25478867)
- Butyric Acid inhibits the reaction [the compound results in decreased expression of CASP3 mRNA] (PMID 25478867)
- Butyric Acid inhibits the reaction [the compound results in decreased expression of CASP3 protein] (PMID 25478867)
- CYP1B1 protein affects the reaction [the compound results in increased cleavage of CASP3 protein] (PMID 35908932)
- dieckol inhibits the reaction [the compound results in decreased expression of CASP3 mRNA] (PMID 33347706)
- Glucaric Acid inhibits the reaction [the compound results in decreased activity of CASP3 protein] (PMID 25478867)
- Glucaric Acid inhibits the reaction [the compound results in decreased expression of CASP3 mRNA] (PMID 25478867)
- Glucaric Acid inhibits the reaction [the compound results in decreased expression of CASP3 protein] (PMID 25478867)
- Niacinamide inhibits the reaction [the compound results in decreased activity of CASP3 protein] (PMID 25478867)
- Niacinamide inhibits the reaction [the compound results in decreased expression of CASP3 mRNA] (PMID 25478867)
- Niacinamide inhibits the reaction [the compound results in decreased expression of CASP3 protein] (PMID 25478867)
- pifithrin inhibits the reaction [the compound results in increased cleavage of CASP3 protein] (PMID 35908932)
- Plant Extracts inhibits the reaction [[the compound co-treated with Croton Oil] results in increased cleavage of and results in increased activity of CASP3 protein] (PMID 16517061)
- pyrene inhibits the reaction [the compound results in increased cleavage of CASP3 protein] (PMID 35908932)
- [the compound co-treated with Tetradecanoylphorbol Acetate] results in decreased expression of CASP9 protein (PMID 32662567)
- beta-elemene inhibits the reaction [[the compound co-treated with Tetradecanoylphorbol Acetate] results in decreased expression of CASP9 protein] (PMID 32662567)
- [Butyric Acid co-treated with Niacinamide co-treated with Glucaric Acid] inhibits the reaction [the compound results in decreased activity of CASP9 protein] (PMID 25478867)
- [Butyric Acid co-treated with Niacinamide co-treated with Glucaric Acid] inhibits the reaction [the compound results in decreased expression of CASP9 mRNA] (PMID 25478867)
- [Butyric Acid co-treated with Niacinamide co-treated with Glucaric Acid] inhibits the reaction [the compound results in decreased expression of CASP9 protein] (PMID 25478867)
- Butyric Acid inhibits the reaction [the compound results in decreased activity of CASP9 protein] (PMID 25478867)
- Butyric Acid inhibits the reaction [the compound results in decreased expression of CASP9 mRNA] (PMID 25478867)
- Butyric Acid inhibits the reaction [the compound results in decreased expression of CASP9 protein] (PMID 25478867)
- dieckol inhibits the reaction [the compound results in decreased expression of CASP9 mRNA] (PMID 33347706)
- Glucaric Acid inhibits the reaction [the compound results in decreased activity of CASP9 protein] (PMID 25478867)
- Glucaric Acid inhibits the reaction [the compound results in decreased expression of CASP9 mRNA] (PMID 25478867)
- Glucaric Acid inhibits the reaction [the compound results in decreased expression of CASP9 protein] (PMID 25478867)
- Niacinamide inhibits the reaction [the compound results in decreased activity of CASP9 protein] (PMID 25478867)
- Niacinamide inhibits the reaction [the compound results in decreased expression of CASP9 mRNA] (PMID 25478867)
- Niacinamide inhibits the reaction [the compound results in decreased expression of CASP9 protein] (PMID 25478867)
- [[the compound co-treated with Tetradecanoylphorbol Acetate] co-treated with argemone oil] results in decreased activity of CAT protein (PMID 20691676)
- [the compound co-treated with [Tetradecanoylphorbol Acetate co-treated with argemone oil]] results in decreased activity of CAT protein (PMID 20691676)
- [[the compound co-treated with Tetradecanoylphorbol Acetate] co-treated with sanguinarine] results in decreased activity of CAT protein (PMID 20691676)
- [the compound co-treated with [Tetradecanoylphorbol Acetate co-treated with sanguinarine]] results in decreased activity of CAT protein (PMID 20691676)
- [the compound co-treated with Tetradecanoylphorbol Acetate] results in decreased activity of CAT protein (PMID 20691676, 32662567)
- beta-elemene inhibits the reaction [[the compound co-treated with Tetradecanoylphorbol Acetate] results in decreased activity of CAT protein] (PMID 32662567)
- dieckol inhibits the reaction [the compound results in decreased expression of CAT protein] (PMID 33347706)
- geraniol inhibits the reaction [the compound results in decreased expression of CAT protein] (PMID 23033690)
- [the compound co-treated with Tetradecanoylphorbol Acetate] results in increased expression of CCND1 mRNA (PMID 32662567)
- beta-elemene inhibits the reaction [[the compound co-treated with Tetradecanoylphorbol Acetate] results in increased expression of CCND1 mRNA] (PMID 32662567)
- [Dietary Fats co-treated with Dietary Sucrose co-treated with the compound] results in decreased expression of CCT2 protein (PMID 39910959)
- [Butyric Acid co-treated with Niacinamide co-treated with Glucaric Acid] inhibits the reaction [the compound results in decreased expression of CDKN1A mRNA] (PMID 25478867)
- [Butyric Acid co-treated with Niacinamide co-treated with Glucaric Acid] inhibits the reaction [the compound results in decreased expression of CDKN1A protein] (PMID 25478867)
- Butyric Acid inhibits the reaction [the compound results in decreased expression of CDKN1A mRNA] (PMID 25478867)
- Butyric Acid inhibits the reaction [the compound results in decreased expression of CDKN1A protein] (PMID 25478867)
- [epigallocatechin gallate co-treated with Polylactic Acid-Polyglycolic Acid Copolymer analog] inhibits the reaction [the compound results in increased expression of CDKN1A mRNA] (PMID 23717041)
- Eugenol inhibits the reaction [the compound results in increased expression of CDKN1A protein] (PMID 20043298)
- Glucaric Acid inhibits the reaction [the compound results in decreased expression of CDKN1A mRNA] (PMID 25478867)

Compound: 9,10-Dimethyl-1,2-benzanthracene (MeSH D015127)
